MNXR196197: phenylpropanoylacetyl-CoA synthase

Reaction: malonyl-CoA (MNXM1106093) + 4-coumaroyl-CoA (MNXM1363815) + H(+) (MNXM1) = (4-coumaroyl)acetyl-CoA (MNXM1371625) + CO2 (MNXM13) + CoA (MNXM727276)
Mass and charge balanced.
Compounds:
- malonyl-CoA (MNXM1106093; chebi:57384), C24H33N7O19P3S, charge -5, SMILES CC(C)(COP(=O)([O-])OP(=O)([O-])OC[C@H]1O[C@@H](N2C=NC3=C2N=CN=C3N)[C@H](O)[C@@H]1OP(=O)([O-])[O-])[C@@H](O)C(=O)NCCC(=O)NCCSC(=O)CC(=O)[O-]
- 4-coumaroyl-CoA (MNXM1363815; chebi:57355), C30H38N7O18P3S, charge -4, SMILES CC(C)(COP(=O)([O-])OP(=O)([O-])OC[C@H]1O[C@@H](N2C=NC3=C2N=CN=C3N)[C@H](O)[C@@H]1OP(=O)([O-])[O-])[C@@H](O)C(=O)NCCC(=O)NCCSC(=O)C=CC1=CC=C(O)C=C1
- H(+) (MNXM1; mnx:PROTON), H, charge 1, SMILES [H+]
- (4-coumaroyl)acetyl-CoA (MNXM1371625; chebi:71211), C32H40N7O19P3S, charge -4, SMILES CC(C)(COP(=O)([O-])OP(=O)([O-])OC[C@H]1O[C@@H](N2C=NC3=C2N=CN=C3N)[C@H](O)[C@@H]1OP(=O)([O-])[O-])[C@@H](O)C(=O)NCCC(=O)NCCSC(=O)CC(=O)C=CC1=CC=C(O)C=C1
- CO2 (MNXM13; chebi:16526), CO2, charge 0, SMILES O=C=O
- CoA (MNXM727276; chebi:57287), C21H32N7O16P3S, charge -4, SMILES CC(C)(COP(=O)([O-])OP(=O)([O-])OC[C@H]1O[C@@H](N2C=NC3=C2N=CN=C3N)[C@H](O)[C@@H]1OP(=O)([O-])[O-])[C@@H](O)C(=O)NCCC(=O)NCCS
EC numbers: 2.3.1.218 (phenylpropanoylacetyl-CoA synthase)

The same reaction in each source database:
- Rhea 35115: 4-coumaroyl-CoA + malonyl-CoA + H(+) = (4-coumaroyl)acetyl-CoA + CO2 + CoA
